Activation of p-aminosalicylic acid (PAS) and its inhibition of the folate pathway
Antibiotic resistance mechanisms in M. tuberculosis: an update. Liem Nguyen. Arch Toxicol. ;90(7):1585-1604. PMC4988520, F2

Activation of p-aminosalicylic acid (PAS) and its inhibition of the folate pathway. a Analogous structures of p-aminobenzoic acid (pABA), salicylic acid, sulfonamides and p-aminosalicylic acid (PAS) illustrated from left to right, respectively. Chemical groups highlighted in blue and red indicate variations among the chemicals. b Conversion of pABA (left, yellow) and PAS (right, green) using the same enzymes of the de novo folate synthesis, in which DHPS and DHFR are targets of sulfonamides and trimethoprim, respectively. The activated form of PAS, hydroxy-dihydrofolate that is produced following the two chemical conversions catalyzed by DHPS and DHFS adding the pteridine and glutamate groups, respectively, is proposed to inhibit the reduction of dihydrofolate to tetrahydrofolate catalyzed by DHFR activity. Alternatively, hydroxy-dihydrofolate can be further converted to hydroxy-tetrahydrofolate by DHFR and even further to other folate species carrying one-carbon groups at position N5 and/or N10, by enzymes of the one-carbon metabolic network. One or more of these hydroxyfolate forms may then interfere with this very pathway causing growth arrest or even death, for example, through inducing thymineless death. DHPS dihydropteroate synthase, DHFS dihydrofolate synthase, DHFR dihydrofolate reductase (color figure online)

Possible Mus musculus genes, matched automatically to the figure's text: oh, Dhps, Dhfr
